A KEGG ortholog group

[Functional classification]
* KEGG Orthology (KO) > Brite Hierarchies > Protein families: metabolism > Cytochrome P450
* Cytochrome P450 > Cytochrome P450, plant type > CYP76 family

Name of this ortholog: cytochrome P450 family 76 subfamily C
KEGG ortholog K20556
Symbol: CYP76C

[Genes in model organisms]
* Arabidopsis thaliana (thale cress): CYP76C6, CYP76C5, CYP76C4, CYP76C1, CYP76C2, CYP76C3, CYP76C7

[References]
* Boachon B et al. CYP76C1 (Cytochrome P450)-Mediated Linalool Metabolism and the Formation of Volatile and Soluble Linalool Oxides in Arabidopsis Flowers: A Strategy for Defense against Floral Antagonists. Plant Cell 27:2972-90 (2015) PMID:26475865 [CYP76C1]
* Ginglinger JF et al. Gene coexpression analysis reveals complex metabolism of the monoterpene alcohol linalool in Arabidopsis flowers. Plant Cell 25:4640-57 (2013) PMID:24285789 [CYP76C3]
* Hofer R et al. Geraniol hydroxylase and hydroxygeraniol oxidase activities of the CYP76 family of cytochrome P450 enzymes and potential for engineering the early steps of the (seco)iridoid pathway. Metab Eng 20:221-32 (2013) PMID:23933465 [CYP76C4, 1.14.14.83]
